Pathway figure: General pathway of the proline metabolism in higher eukaryotes, with the regulation of P5CS and P5CR in plants and mammals
Paper: Pyrroline-5-carboxylate synthase and proline biosynthesis: From osmotolerance to rare metabolic disease. Isabel Pérez-Arellano, et al. Protein Sci. 2010 Mar;19(3):372-382. PMC2866264, Figure 1
Text mining of the figure suggests these Homo sapiens genes: OAT, ALDH18A1, ALDH4A1
